Organism: Shewanella frigidimarina (strain NCIMB 400)

Sub-pathway: CDP-diacylglycerol from sn-glycerol 3-phosphate
Step 1 of 3: Glycerol-3-phosphate acyltransferase, gene plsB (Sfri_0261), UniProt Q089E1, EC 2.3.1.15
  sn-glycerol 3-phosphate + an acyl-CoA = a 1-acyl-sn-glycero-3-phosphate + CoA [RHEA:15325]
  Location: Cell inner membrane; Peripheral membrane protein; Cytoplasmic side
  Evidence for the pathway: by sequence model

Pathway: CDP-diacylglycerol biosynthesis (phospholipid metabolism) in Shewanella frigidimarina (strain NCIMB 400).
